Olfr922 (MGI:MGI:3030756)
GO-CAM causal activity model. Organism: Mus musculus.

Annotated activities:
- Or8b55 acts causally upstream of or within sensory perception of smell [PMID 14611657]
- Or8b55 acts causally upstream of or within G protein-coupled receptor signaling pathway [PMID 14611657]
- Or8b55 has olfactory receptor activity [PMID 14611657]
Other statements:
- Or8b55 (located in membrane) [PMID 14611657]